Structure and regulation of TJ under physiological conditions
The mechanisms behind heatstroke-induced intestinal damage. Minshu Sun, et al. Cell Death Discov. 2024;10(NA). PMC11519599, F1

PAMR is related to the sealing of TJ, which is connected to the tight junction proteins Claudin and Occludin and forms the intestinal epithelial barrier. Studies have found that MLCK and MLC are involved in regulating PAMR and thereby affecting barrier permeability. Under normal physiological conditions, Na+/glucose cotransport activates MLCK and phosphorylates MLC, which can cause the contraction of the skeleton ring and generate tension on the TJ, thus loosening the seal between cells and increasing the permeability of the barrier. Under HS conditions, on the one hand, the PKC-MLC pathway will act, leading to the contraction of PAMR. On the other hand, under HS conditions, a large amount of HSP70 is produced, which binds to TLR4 and promotes the secretion of TNF-α. Increased pro-inflammatory factors upregulate the expression of MLCK by activating the NF-κB signaling pathway

Text mining of the figure suggests these Homo sapiens genes: MYLK, MYLK2, MYLK3, MLC1, PRRT2, PRKCA, PRKCB, PRKCD, PRKCE, PRKCG, PRKCH, PRKCI, PRKCQ, PRKCZ, PRKD3, TNF
